A KEGG ortholog group

Pathways
* Phagosome (map04145)
* IL-17 signaling pathway (map04657)

Name of this ortholog: lipocalin 2
KEGG ortholog K21129
Symbol: LCN2

Genes in model organisms
* Homo sapiens (human): LCN2
* Mus musculus (house mouse): Lcn2
* Rattus norvegicus (rat): Lcn2

References
* Bundgaard JR et al. Molecular cloning and expression of a cDNA encoding NGAL: a lipocalin expressed in human neutrophils. Biochem Biophys Res Commun 202:1468-75 (1994) PMID:8060329
